# acetyl-phosphate methylamine:thioredoxin disulfide oxidoreductase (N-methylglycine-forming)
KEGG reaction R07227

Equation
Acetyl phosphate + Methylamine + Thioredoxin disulfide + H2O <=> Sarcosine + Orthophosphate + Thioredoxin

Compounds
* H2O (C00001, H2O)
* Orthophosphate (C00009, H3PO4)
* Sarcosine (C00213, C3H7NO2)
* Methylamine (C00218, CH5N)
* Acetyl phosphate (C00227, C2H5O5P)
* Thioredoxin (C00342, C10H14N4O4S2R4)
* Thioredoxin disulfide (C00343, C10H12N4O4S2R4)

Substrate-product pairs
* Thioredoxin / Thioredoxin disulfide (RC00013)
* Sarcosine / Methylamine (RC00807)

Enzymes
* sarcosine reductase (EC 1.21.4.3)

Cross-references
* RHEA: 12828
